Biotin biosynthesis in Yersinia pestis bv. Antiqua (strain Nepal516)

Class: Cofactor biosynthesis

Member: 8-amino-7-oxononanoate synthase, gene bioF (YPN_2849), UniProt Q1CFQ4, EC 2.3.1.47
  6-carboxyhexanoyl-[ACP] + L-alanine + H(+) = (8S)-8-amino-7-oxononanoate + holo-[ACP] + CO2 [RHEA:42288]
  Cofactors: pyridoxal 5'-phosphate
  Function: Catalyzes the decarboxylative condensation of pimeloyl-[acyl-carrier protein] and L-alanine to produce 8-amino-7-oxononanoate (AON), [acyl-carrier protein], and carbon dioxide.
  Evidence for the pathway: by sequence model

Sub-pathway: biotin from 7,8-diaminononanoate
Step 2 of 2: Biotin synthase, gene bioB (YPN_2850), UniProt Q1CFQ3, EC 2.8.1.6
  (4R,5S)-dethiobiotin + (sulfur carrier)-SH + 2 reduced [2Fe-2S]-[ferredoxin] + 2 S-adenosyl-L-methionine = (sulfur carrier)-H + biotin + 2 5'-deoxyadenosine + 2 L-methionine + 2 oxidized [2Fe-2S]-[ferredoxin] [RHEA:22060]
  Cofactors: [4Fe-4S] cluster, [2Fe-2S] cluster
  Function: Catalyzes the conversion of dethiobiotin (DTB) to biotin by the insertion of a sulfur atom into dethiobiotin via a radical-based mechanism.
  Evidence for the pathway: by sequence model
